Pathway: GMP biosynthesis via salvage pathway
Organism: Shigella dysenteriae serotype 1 (strain Sd197)

Class: Purine metabolism

Sub-pathway: GMP from guanine
Step 1 of 1: Xanthine-guanine phosphoribosyltransferase, gene gpt (SDY_0479), UniProt Q32J21, EC 2.4.2.-, 2.4.2.22
  guanine + 5-phospho-alpha-D-ribose 1-diphosphate => GMP + diphosphate [RHEA:25424]
  xanthine + 5-phospho-alpha-D-ribose 1-diphosphate => XMP + diphosphate [RHEA:10800]
  hypoxanthine + 5-phospho-alpha-D-ribose 1-diphosphate => IMP + diphosphate [RHEA:17973]
  Cofactors: Mg(2+)
  Location: Cell inner membrane; Peripheral membrane protein
  Evidence for the pathway: by sequence model
